telenzepine
organism not stated, Comparative Toxicogenomics Database, MeSH C046338

Interactions in context:
- telenzepine binds to and results in decreased activity of CHRM1 protein (PMID 17180451)
